Organism: Mus musculus
Source: PhosphoSitePlus regulatory sites

Modified sites with a known effect (2):
- S298 phosphorylation: SSNTPHKsQDSQILS | function: molecular association, regulation; intracellular localization | protein binding: ARR3 (induced) | PMID 35101446
- S301 phosphorylation: TPHKSQDsQILSLT_ | function: molecular association, regulation; intracellular localization | protein binding: ARR3 (induced) | PMID 35101446

Protein: Gpr35 (G protein-coupled receptor 35)
Protein type: GPCR, family 1; Membrane protein, integral; Membrane protein, multi-pass; Receptor, GPCR
UniProt: Q9ES90
